Reaction catalysed:
- deacetoxyvindoline + 2-oxoglutarate + O2 = 4-O-deacetylvindoline + succinate + CO2
Rhea reactions: deacetoxyvindoline + 2-oxoglutarate + O2 = 4-O-deacetylvindoline + succinate + CO2 (RHEA:18973); (3R)-3-hydroxy-16-methoxy-2,3-dihydrotabersonine + 2-oxoglutarate + O2 = 4-O-deacetyl-16-O-demethylvindoline + succinate + CO2 (RHEA:24865)
Cofactors recorded on its proteins: Fe cation (1), L-ascorbate (1)
Pathways recorded on its proteins:
- Alkaloid biosynthesis; vindoline biosynthesis (1)

Swiss-Prot proteins (1 in 1 organisms):
- Catharanthus roseus (Madagascar periwinkle) (Vinca rosea): D4H (O04847)

This is EC 1.14.11.20, deacetoxyvindoline 4-hydroxylase.
Other names: D17H; desacetoxyvindoline,2-oxoglutarate:oxygen oxidoreductase (4beta-hydroxylating); desacetoxyvindoline-4-hydroxylase; desacetyoxyvindoline-17-hydroxylase
Class: Oxidoreductases (EC 1.-.-.-) > Acting on paired donors, with incorporation or reduction of molecular oxygen. The oxygen incorporated need not be derived from O2 (EC 1.14.-.-) > With 2-oxoglutarate as one donor, and incorporation of one atom each of oxygen into both donors (EC 1.14.11.-)
Comments:
- Also acts, to a lesser extent, on 16-methoxy-2,3-dihydrotabersonine.
